Organism: Escherichia coli K-12 MG1655
Source: ECMDB

Reactions of these enzymes among the pathway's metabolites
1. Dodecanoic acid + Coenzyme A + Adenosine triphosphate => Adenosine monophosphate + Lauroyl-CoA; enzyme: Short-chain-fatty-acid--CoA ligase (fadK)
2. Lauroyl-CoA => (2E)-Dodecenoyl-CoA; enzyme: Fatty acid oxidation complex subunit alpha_ (fadJ)

Proteins
3-ketoacyl-CoA thiolase (fadA, b3845, P21151); 3-ketoacyl-CoA thiolase_ (fadI, b2342, P76503); Fatty acid oxidation complex subunit alpha_ (fadJ, b2341, P77399); Probable enoyl-CoA hydratase paaF (paaF, b1393, P76082); Short-chain-fatty-acid--CoA ligase (fadK, b1701, P38135)

Metabolites
(2E)-Dodecenoyl-CoA; (3Z)-Dodec-3-enoyl-CoA; (S)-3-Hydroxydodecanoyl-CoA; 3-Oxododecanoyl-CoA; Acetyl-CoA; Adenosine monophosphate; Adenosine triphosphate; Coenzyme A; Dodecanoic acid; Hydrogen ion; Lauroyl-CoA; NAD; NADH; Tetradecanoyl-CoA; Water

Pathway: fatty acid oxidation (laurate) (PW001020)